# Inward rectifying potassium channel complex, Kir6.2-SUR2B
Organism: Rattus norvegicus
Complex Portal accession: CPX-185
Also called: ATP-sensitive potassium channel complex, Kir6.2-SUR2B; KCNJ11-SUR2B complex; K[ATP] channel complex
Assembly: Heterooctamer

Weak inwards rectifying plasma membrane channel complex that facilitated the influx of potassium ions in an ATP- and MgADP-dependent manner and results in membrane hyperpolarisation and shortened action potentials. Activated by binding of MgADP or MgATP to the nucleotide binding domains (NBD) of the ABCC9/SUR2B subunit as well as extracellular K+ binding to the KCNJ11/Kir6.2 subunit. If MgATP binds it must first get hydrolised by the ATP hydrolysis activity of the NBD which also generates PtdIns(4,5)P2 from phosphatidylinositol. Channel activation possibly driven by conformational changes resulting from MgADP binding to SUR subunits and reducing ATP affinity to Kir6.2. Inhibited by intracellular ATP or ADP, Mg2+ and polyamines that bind to the Kir6.2 subunits. ATP/ADP probably changes the conformation of Kir6.2 while Mg2+ and polyamines physically block the flow of K+ through the channel pore. Also inhibited by exogenous sulfonylureas by binding to intracellular loops (possibly by displacing MgADP from NBDs). As ATP is a weak inhibitor Kir6.2 channels can open spontaneously and are classified as constitutively active ion channels. In the absence of ATP (but presence of MgATP), cardiac channels exhibit spontaneous bursts of rapid openings and closings (fast kinetics), which are separated by long closed intervals (slow kinetics). Conversely, ATP destabilizes channel open state and stabilizes its closed states by increasing the speed of gating. Found predominantly in cardiac and vascular smooth muscle and neurons. Gating of the atrial K+ channel is mechanosensitive, and mechanical pressure applied to a cardiac cell leads to an increase in their activity.

Properties: The four Kir6.2/Kcnj11 subunits form the K+ channel with the Abcc9/SUR2B subunits attached round the outside of the channel by interaction of their respective N- and C-terminal cytoplasmic loops. These form a beta sheet that acts as a gating regulator. There are three different SUR subunits, SUR1 (Abcc8), SUR2A and SUR2B (Abcc9 isoforms 1 and 2). SUR1 channels are approximately 4-fold more ATP-sensitive than SUR2 channels. SUR2B is an isoform of SUR2A that differs in the c-terminal 42 residues which are more closely related to the c-terminus of SUR1.

Gene Ontology: potassium ion import across plasma membrane (GO:1990573); ATP binding (GO:0005524); potassium channel activity (GO:0005267); ADP binding (GO:0043531); potassium ion binding (GO:0030955); polyamine binding (GO:0019808); ATP-sensitive potassium channel complex (GO:0008282)

Components:
- Kcnj11 (ATP-sensitive inward rectifier potassium channel 11, UniProt P70673), 4 copies
- Abcc9 (ATP-binding cassette sub-family C member 9, UniProt Q63563-2), 4 copies

Ligands: MgADP (CHEBI:87194); MgATP (CHEBI:30617); ATP (CHEBI:15422); ADP (CHEBI:16761)
Evidence: physical interaction evidence used in manual assertion (ECO:0000353); intact:EBI-10948788
References: PMID 25236767, PMID 20086079, PMID 18079561, PMID 9382894